Reaction: Daidzein + NADPH + H+ <=> (R)-Dihydrodaidzein + NADP+
KEGG reaction R13054

Equation:
Daidzein + NADPH + H+ <=> (R)-Dihydrodaidzein + NADP+

Compounds:
NADPH (C00005, C21H30N7O17P3)
NADP+ (C00006, C21H29N7O17P3)
H+ (C00080, H)
Daidzein (C10208, C15H10O4)
(R)-Dihydrodaidzein (C22556, C15H12O4)

Substrate-product pairs:
Daidzein / (R)-Dihydrodaidzein (RC00805)

Pathways:
Degradation of flavonoids (map00946)
Metabolic pathways (map01100)

Modules:
Equol biosynthesis, daidzein => equol (M00966)

Enzymes:
(EC 1.3.1.-)

Orthologs:
daidzein reductase (dznr, K26069)

Comment:
daidzein reductase

References:
Kawada Y et al. The production of S-equol from daidzein is associated with a cluster of three genes in Eggerthella sp. YY7918. Biosci Microbiota Food Health 35:113-21 (2016) PMID:27508112
